Curated chemical-gene interactions, Comparative Toxicogenomics Database
Organism: organism not stated

The compound results in decreased activity of protein:
- DPP4 (PMID 19188489)

Compound: Sitagliptin Phosphate (MeSH D000068900)
